Relations of Homo sapiens WASL in Comparative Toxicogenomics Database, through Pathway Commons
This database curates links between chemicals and genes. Its gene-to-gene pairs are inferred by rule, often only because both genes are linked to the same chemical, so the cited papers may not show a direct effect.

WASL has its expression controlled by NOG [PMID 27188386].
WASL is affected by 2,2',4,4'-Tetrabromodiphenyl ether [PMID 31675489]; 2,4,6-tribromophenol [PMID 31675489]; 2,4-dibromophenyl 2,4,6-tribromophenyl ether [PMID 31675489]; 3,3',5,5'-tetrabromobisphenol A [PMID 31675489]; Aflatoxin B2 alpha [PMID 30157460]; Bisphenol B [PMID 34186270]; Delta(9)-tetrahydrocannabinol [PMID 29691375]; FR900359 [PMID 37730182]; Lactic Acid [PMID 30851411]; MeIQx [PMID 20816883]; aflatoxin B1 [PMID 27153756]; arsenite(3-) [PMID 23974009]; benzo[a]pyrene [PMID 27901495]; bisphenol A [PMID 31601247, 31675489]; cadmium atom [PMID 35301059]; copper(II) sulfate [PMID 19549813]; cyclosporin A [PMID 27989131]; decabromodiphenyl ether [PMID 31675489]; dimethylarsinous acid [PMID 23487506]; dorsomorphin [PMID 27188386]; doxorubicin [PMID 29803840]; irinotecan [PMID 18927307]; isotretinoin [PMID 20436886]; ivermectin [PMID 32959892]; methyl methanesulfonate [PMID 23649840].
WASL is affected by methylarsonous acid [PMID 20886546]; methylmercury chloride [PMID 23179753, 26272509, 27188386]; paracetamol [PMID 29067470]; potassium dichromate [PMID 23718831]; sodium arsenite [PMID 20886546]; testosterone enanthate [PMID 17440010]; thimerosal [PMID 27188386]; uranium atom [PMID 15672453]; urethane [PMID 28818685]; valproic acid [PMID 25979313, 29154799]; vorinostat [PMID 27188386].